Relations of Homo sapiens PNMA1 in Comparative Toxicogenomics Database, through Pathway Commons
Gene-to-gene relations here were derived automatically, often by joining two papers through a shared chemical. They need not mean that one gene acts on the other.

PNMA1 is affected by 2-methylcholine [PMID 21179406]; Arsenic [PMID 25304211]; Arsenic Trioxide [PMID 20458559]; CGP 52608 [PMID 28238834]; Mercury [PMID 17547211]; aflatoxin B1 [PMID 20106945, 27153756]; all-trans-retinoic acid [PMID 33167477]; atrazine [PMID 22378314]; benzatropine [PMID 34122009]; benzo[a]pyrene [PMID 27901495, 32234424]; bisphenol A [PMID 25047013, 34947998]; chromium atom [PMID 17547211]; clozapine [PMID 34122009]; copper(II) sulfate [PMID 19549813]; cyclosporin A [PMID 20106945]; doxorubicin [PMID 29803840]; paracetamol [PMID 29067470]; phenol [PMID 17547211]; potassium dichromate [PMID 17547211]; quercetin [PMID 21632981]; resorcinol [PMID 22623647]; sarin [PMID 19522546]; temozolomide [PMID 31758290]; urethane [PMID 28818685]; valproic acid [PMID 25979313, 29154799].
PNMA1 is in a complex with RORA.